TRNA-queuosine biosynthesis in Edwardsiella ictaluri (strain 93-146)

Class: tRNA modification

Member: S-adenosylmethionine:tRNA ribosyltransferase-isomerase, gene queA (NT01EI_1038), UniProt C5BCF6, EC 2.4.99.17
  7-aminomethyl-7-carbaguanosine(34) in tRNA + S-adenosyl-L-methionine = epoxyqueuosine(34) in tRNA + adenine + L-methionine + 2 H(+) [RHEA:32155]
  Location: Cytoplasm
  Evidence for the pathway: by sequence model
Member: Queuine tRNA-ribosyltransferase, gene tgt (NT01EI_1039), UniProt C5BCF7, EC 2.4.2.29
  7-aminomethyl-7-carbaguanine + guanosine(34) in tRNA = 7-aminomethyl-7-carbaguanosine(34) in tRNA + guanine [RHEA:24104]
  Cofactors: Zn(2+)
  Evidence for the pathway: by sequence model
